Pathway: urea degradation
Organism: Saccharomyces cerevisiae (strain ATCC 204508 / S288c) (Baker's yeast)

Class: Nitrogen metabolism

Sub-pathway: CO(2) and NH(3) from urea (allophanate route)
Step 1 of 2: Urea amidolyase, gene DUR1,2 (YBR208C), UniProt P32528, EC 6.3.4.6, 3.5.1.54
  urea + hydrogencarbonate + ATP = urea-1-carboxylate + ADP + phosphate + H(+) [RHEA:20896]
  urea-1-carboxylate + H2O + 3 H(+) = 2 NH4(+) + 2 CO2 [RHEA:19029]
  Cofactors: biotin
  Function: Hydrolysis of urea to ammonia and CO(2).
Step 2 of 2: Urea amidolyase, gene DUR1,2 (YBR208C), UniProt P32528, EC 6.3.4.6, 3.5.1.54
  urea + hydrogencarbonate + ATP = urea-1-carboxylate + ADP + phosphate + H(+) [RHEA:20896]
  urea-1-carboxylate + H2O + 3 H(+) = 2 NH4(+) + 2 CO2 [RHEA:19029]
  Cofactors: biotin
  Function: Hydrolysis of urea to ammonia and CO(2).
